neurosporene biosynthesis

5 reactions in ModelSEED biochemistry, ordered through shared intermediates.

1. Geranylgeranyl-diphosphate:geranylgeranyl-diphosphate geranylgeranyltransferase (rxn01489): 2 Geranylgeranyl diphosphate => PPi + Prephytoene diphosphate. EC 2.5.1.32, 2.5.1.99
2. prephytoene diphosphate:geranylgeranyl-diphosphate geranylgeranyltransferase (rxn02945): Prephytoene diphosphate <=> PPi + 15-cis-Phytoene. EC 2.5.1.32
3. 15-cis-phytoene desaturase (rxn24571): 15-cis-Phytoene + Acceptor <=> Phytofluene + Donor-H2. EC 1.3.99.-
4. all-trans phytofluene desaturase (rxn24572): Phytofluene + Acceptor <=> zeta-Carotene + Donor-H2. EC 1.3.99.-
5. Crtlb (rxn24570): zeta-Carotene + Acceptor <=> Neurosporene + Donor-H2. EC 1.3.99.-

Classes: Lycopene Biosynthesis; C40 Carotenoid Biosynthesis; Tetraterpenoid Biosynthesis; Carotenoid Biosynthesis; Terpenoid Biosynthesis; Secondary Metabolite Biosynthesis

Contained in: trans-lycopene biosynthesis I; β-carotene biosynthesis (engineered)